Pathway figure: Graphical abstract
Paper: Engineering multifunctional chitosan-based hydrogels for integrated antimicrobial therapy and endogenous stem cell-driven tissue repair in infectious keratitis. Wen Geng, et al. Bioact Mater. 2026 Aug;62(NA). PMC13261646, F0

Caption: Graphical abstract. Schematic illustration of the SDF-1/QUDCS/OD hydrogel system and its dual therapeutic mechanisms in P. aeruginosa keratitis. The hydrogel forms via Schiff base reaction between quaternized ultra-highly deacetylated chitosan (QUDCS) and oxidized dextran (OD), encapsulating stromal cell-derived factor-1(SDF-1). Upon application, the hydrogel provides mechanical support to prevent corneal perforation while exerting antibacterial effects through electrostatic disruption of bacterial membranes and biofilm penetration. Concurrently, sustained SDF-1 release establishes chemotactic gradients that recruit limbal epithelial stem cells (LESCs) and limbal niche cells (LNCs) from the peripheral cornea, promoting tissue regeneration through activation of the Wnt/β-catenin signaling pathway
